ATP:formate 2'-oxidoreductase
KEGG reaction R11634

Equation:
ATP + Formate <=> dATP + CO2 + H2O

Compounds:
* H2O (C00001, H2O)
* ATP (C00002, C10H16N5O13P3)
* CO2 (C00011, CO2)
* Formate (C00058, CH2O2)
* dATP (C00131, C10H16N5O12P3)

Substrate-product pairs:
* ATP / dATP (RC00613)

Pathways:
* Purine metabolism (map00230)
* Metabolic pathways (map01100)
* Nucleotide metabolism (map01232)

Enzymes:
* ribonucleoside-triphosphate reductase (formate) (EC 1.1.98.6)

Orthologs:
* ribonucleoside-triphosphate reductase (formate) (nrdD, K21636): E. coli nrdD

Cross-references:
* RHEA: 51619
